tup11 regulon
Schizosaccharomyces pombe, Gene Ontology annotations (PomBase)

Regulator gene: SPAC18B11.10, transcriptional corepressor Tup11

Repressed targets (1):
- dak2 (SPAC977.16c), dihydroxyacetone kinase Dak2: target of negative regulation of transcription by RNA polymerase II, mutant phenotype, during or as part of cellular response to glucose stimulus, PMID 20396879
